ganglio-series glycosphingolipids biosynthesis
Source: HumanCyc, through Pathway Commons. Organism: Homo sapiens.
Pathway Commons derived these pairs by rule from the database's reactions. Any PMIDs belong to those reactions, and may not test the pair.

Network:
B3GALT4 catalyses a step that precedes the step catalysed by ST3GAL2 [PMID 8920913, 9312075, 9582303, 12222957, 12815231, 21519903 and 2 more]; ST3GAL3 [PMID 1606358, 8333853, 8920913, 9582303, 10212226, 12222957 and 4 more].
B4GALNT1 catalyses a step that precedes the step catalysed by B3GALT4 [PMID 1601877, 1606358, 7961890, 9312075, 21519903]; ST8SIA1 [PMID 1601877, 7937974].
B4GALT6 catalyses a step that precedes the step catalysed by B4GALNT1 [PMID 7961890, 10320813]; ST3GAL5 [PMID 9822625, 10320813]; ST6GAL1 [PMID 849932, 4723915, 10320813].
ST3GAL2 catalyses a step that precedes the step catalysed by ST8SIA1 [PMID 8706663, 8920913, 9199191, 9266697].
ST3GAL3 catalyses a step that precedes the step catalysed by ST8SIA1 [PMID 1606358, 8706663, 22735313].
ST3GAL5 catalyses a step that precedes the step catalysed by B4GALNT1 [PMID 1601877, 9822625]; ST8SIA1 [PMID 7937974, 8058740, 8195250, 9199191, 9822625].
ST8SIA1 catalyses a step that precedes the step catalysed by B3GALT4 [PMID 7937974, 21519903]; B4GALNT1 [PMID 1601877, 1606358, 7937974, 8058740, 8195250, 8631981].
UGCG catalyses a step that precedes the step catalysed by B4GALT6 [PMID 8643456, 10320813, 14662772, 15799713, 23290777, 23882130 and 2 more].
GQ1c is consumed under control of ST8SIA1 [PMID 1606358].
a ganglioside GA1 is consumed under control of ST3GAL2 [PMID 8920913].
N-acetyl-beta-D-galactosaminyl-(1->4)-[N-acetyl-alpha-neuraminosyl-(2->8)-N-acetyl-alpha-neuraminosyl-(2->8)-N-acetyl-alpha-neuraminosyl-(2->3)]-beta-D-galactosyl-(1->4)-beta-D-glucosyl-(1<->1')-ceramide(3-) is consumed under control of B3GALT4 [PMID 1606358].
alpha-N-acetylneuraminyl-(2->3)-beta-D-galactosyl-(1->4)-beta-D-glucosyl-(1<->1')-ceramide is consumed under control of B4GALNT1 [PMID 1601877]; ST8SIA1 [PMID 7937974, 8058740, 8195250].
beta-D-galactosyl-(1->4)-beta-D-glucosyl-(1<->1)-N-acylsphingosine is consumed under control of B4GALNT1 [PMID 1601877, 7890749, 7961890, 11018043, 23746551, 29802621]; ST3GAL5 [PMID 9822625, 10764824, 11030748, 16934889, 23290777, 34917767 and 1 more]; ST6GAL1 [PMID 849932, 4723915].
Each of alpha-NeuNAc-(2->3)-beta-D-Gal-(1->3)-beta-D-GalNAc-(1->4)-[alpha-NeuNAc-(2->3)]-beta-D-Gal-(1->4)-beta-D-Glc-(1<->1')-Cer, ganglioside GT1b, alpha-N-acetylneuraminosyl-(2->3)-beta-D-galactosyl-(1->3)-N-acetyl-beta-D-galactosaminyl-(1->4)-beta-D-galactosyl-(1->4)-beta-D-glucosyl-(1<->1')-ceramide(1-) is consumed under control of ST8SIA1 [PMID 8706663].
alpha-N-acetylneuraminosyl-(2->3)-[beta-D-galactosyl-(1->3)-N-acetyl-beta-D-galactosaminyl-(1->4)]-beta-D-galactosyl-(1->4)-beta-D-glucosyl-(1<->1')-N-acylsphingosine is consumed under control of ST3GAL2 [PMID 8920913, 9266697]; ST3GAL3 [PMID 22735313].
beta-D-glucosyl-N-acylsphingosine is consumed under control of B4GALT6 [PMID 10320813, 23882130, 24498430, 33673027].
beta-D-Gal-(1->3)-beta-D-GalNAc-(1->4)-[alpha-Neu5Ac-(2->8)-alpha-Neu5Ac-(2->3)]-beta-D-Gal-(1->4)-beta-D-Glc-(1<->1')-Cer is consumed under control of ST3GAL3 [PMID 22735313].
Each of beta-D-GalNAc-(1->4)-[alpha-Neu5Ac-(2->3)]-beta-D-Gal-(1->4)-beta-D-Glc-(1<->1')-Cer, Ganglioside GD2 (d18:1/24:0) is consumed under control of B3GALT4 [PMID 21519903].
N-acylsphingosine is consumed under control of UGCG [PMID 8643456, 14662772, 15799713, 23290777].
CMP-N-acetyl-beta-neuraminate(2-) is consumed under control of ST3GAL2 [PMID 7901202, 8027041, 8288606, 8333853, 8611500, 8920913 and 9 more]; ST3GAL3 [PMID 1606358, 8288606, 8333853, 8611500, 8920913, 9822625 and 13 more]; ST3GAL5 [PMID 3064817, 8333853, 8611500, 8920913, 9822625, 10206952 and 7 more]; ST6GAL1 [PMID 849932, 2373995, 4723915, 8027041, 12235148, 12603328 and 6 more]; ST8SIA1 [PMID 1606358, 7559389, 7937974, 8058740, 8195250, 8631981 and 4 more].
UDP-alpha-D-glucose(2-) is consumed under control of UGCG [PMID 8643456].
UDP-alpha-D-galactose(2-) is consumed under control of B3GALT4 [PMID 1606358, 9312075, 9582303, 10212226, 12222957, 21519903]; B4GALT6 [PMID 1714903, 9435216, 9597550, 10320813, 11588157, 11901181 and 5 more].
UDP-N-acetyl-alpha-D-galactosamine(2-) is consumed under control of B4GALNT1 [PMID 1601877, 1606358, 7961890].
ganglioside GD3(2-) is consumed under control of B4GALNT1 [PMID 1601877]; ST8SIA1 [PMID 8631981].
alpha-N-acetylneuraminyl-(2->8)-alpha-N-acetylneuraminyl-(2->8)-alpha-N-acetylneuraminyl-(2->3)-beta-D-galactosyl-(1->4)-beta-D-glucosyl-(1<->1)-ceramide(3-) is consumed under control of B4GALNT1 [PMID 1606358].
beta-Gal-(1->3)-beta-GalNAc-(1->4)-[alpha-Neu5Ac-(2->8)-alpha-Neu5Ac-(2->8)-alpha-Neu5Ac-(2->3)]-beta-Gal-(1->4)-beta-Glc-(1<->1')-Cer is consumed under control of ST3GAL3 [PMID 1606358].
N-acetyl-beta-D-galactosaminyl-(1->4)-beta-D-galactosyl-(1->4)-beta-D-glucosyl-(1<->1')-Cer is consumed under control of B3GALT4 [PMID 9312075].
GQ1c is used to produce alpha-Neu5Ac-(2->8)-alpha-Neu5Ac-(2->3)-beta-Gal-(1->3)-beta-GalNAc-(1->4)-[alpha-Neu5Ac-(2->8)-alpha-Neu5Ac-(2->8)-alpha-Neu5Ac-(2->3)]-beta-Gal-(1->4)-beta-Glc-Cer(5-), cytidine 5'-monophosphate(2-).
a ganglioside GA1 is used to produce alpha-N-acetylneuraminosyl-(2->3)-beta-D-galactosyl-(1->3)-N-acetyl-beta-D-galactosaminyl-(1->4)-beta-D-galactosyl-(1->4)-beta-D-glucosyl-(1<->1')-ceramide(1-), cytidine 5'-monophosphate(2-).
N-acetyl-beta-D-galactosaminyl-(1->4)-[N-acetyl-alpha-neuraminosyl-(2->8)-N-acetyl-alpha-neuraminosyl-(2->8)-N-acetyl-alpha-neuraminosyl-(2->3)]-beta-D-galactosyl-(1->4)-beta-D-glucosyl-(1<->1')-ceramide(3-) is used to produce UDP(3-), beta-Gal-(1->3)-beta-GalNAc-(1->4)-[alpha-Neu5Ac-(2->8)-alpha-Neu5Ac-(2->8)-alpha-Neu5Ac-(2->3)]-beta-Gal-(1->4)-beta-Glc-(1<->1')-Cer.
alpha-N-acetylneuraminyl-(2->3)-beta-D-galactosyl-(1->4)-beta-D-glucosyl-(1<->1')-ceramide is used to produce UDP(3-), beta-D-GalNAc-(1->4)-[alpha-Neu5Ac-(2->3)]-beta-D-Gal-(1->4)-beta-D-Glc-(1<->1')-Cer, cytidine 5'-monophosphate(2-), ganglioside GD3(2-).
beta-D-galactosyl-(1->4)-beta-D-glucosyl-(1<->1)-N-acylsphingosine is used to produce N-acetyl-beta-D-galactosaminyl-(1->4)-beta-D-galactosyl-(1->4)-beta-D-glucosyl-(1<->1')-Cer, alpha-N-acetylneuraminosyl-(2->6)-beta-D-galactosyl-(1->4)-beta-D-glucosylceramide, alpha-N-acetylneuraminyl-(2->3)-beta-D-galactosyl-(1->4)-beta-D-glucosyl-(1<->1')-ceramide; UDP(3-) [PMID 1601877, 7890749, 10748143, 11018043, 11283017, 12888565 and 3 more]; cytidine 5'-monophosphate(2-) [PMID 9822625, 10764824, 11030748, 16934889, 23290777, 34917767 and 1 more].
alpha-NeuNAc-(2->3)-beta-D-Gal-(1->3)-beta-D-GalNAc-(1->4)-[alpha-NeuNAc-(2->3)]-beta-D-Gal-(1->4)-beta-D-Glc-(1<->1')-Cer is used to produce alpha-Neu5Ac-(2->8)-alpha-Neu5Ac-(2->3)-beta-Gal-(1->3)-beta-GalNAc-(1->4)-[alpha-Neu5Ac-(2->3)]-beta-Gal-(1->4)-beta-Glc-(1<->1')-Cer, cytidine 5'-monophosphate(2-).
alpha-N-acetylneuraminosyl-(2->3)-[beta-D-galactosyl-(1->3)-N-acetyl-beta-D-galactosaminyl-(1->4)]-beta-D-galactosyl-(1->4)-beta-D-glucosyl-(1<->1')-N-acylsphingosine is used to produce alpha-NeuNAc-(2->3)-beta-D-Gal-(1->3)-beta-D-GalNAc-(1->4)-[alpha-NeuNAc-(2->3)]-beta-D-Gal-(1->4)-beta-D-Glc-(1<->1')-Cer; cytidine 5'-monophosphate(2-) [PMID 9266697].
beta-D-glucosyl-N-acylsphingosine is used to produce UDP(3-), beta-D-galactosyl-(1->4)-beta-D-glucosyl-(1<->1)-N-acylsphingosine [PMID 23882130, 24498430, 33673027].
beta-D-Gal-(1->3)-beta-D-GalNAc-(1->4)-[alpha-Neu5Ac-(2->8)-alpha-Neu5Ac-(2->3)]-beta-D-Gal-(1->4)-beta-D-Glc-(1<->1')-Cer is used to produce cytidine 5'-monophosphate(2-) [PMID 9266697]; ganglioside GT1b.
beta-D-GalNAc-(1->4)-[alpha-Neu5Ac-(2->3)]-beta-D-Gal-(1->4)-beta-D-Glc-(1<->1')-Cer is used to produce UDP(3-), alpha-N-acetylneuraminosyl-(2->3)-[beta-D-galactosyl-(1->3)-N-acetyl-beta-D-galactosaminyl-(1->4)]-beta-D-galactosyl-(1->4)-beta-D-glucosyl-(1<->1')-N-acylsphingosine.
N-acylsphingosine is used to produce beta-D-glucosyl-N-acylsphingosine [PMID 8643456, 14662772, 15799713, 23290777]; UDP(3-) [PMID 423891, 8643456, 9125199, 14662772, 15799713, 23290777].
CMP-N-acetyl-beta-neuraminate(2-) is used to produce GQ1c, alpha-N-acetylneuraminosyl-(2->3)-beta-D-galactosyl-(1->3)-N-acetyl-beta-D-galactosaminyl-(1->4)-beta-D-galactosyl-(1->4)-beta-D-glucosyl-(1<->1')-ceramide(1-), alpha-N-acetylneuraminosyl-(2->6)-beta-D-galactosyl-(1->4)-beta-D-glucosylceramide, alpha-N-acetylneuraminyl-(2->3)-beta-D-galactosyl-(1->4)-beta-D-glucosyl-(1<->1')-ceramide, alpha-N-acetylneuraminyl-(2->8)-alpha-N-acetylneuraminyl-(2->8)-alpha-N-acetylneuraminyl-(2->3)-beta-D-galactosyl-(1->4)-beta-D-glucosyl-(1<->1)-ceramide(3-), alpha-Neu5Ac-(2->8)-alpha-Neu5Ac-(2->3)-beta-Gal-(1->3)-beta-GalNAc-(1->4)-[alpha-Neu5Ac-(2->8)-alpha-Neu5Ac-(2->3)]-beta-Gal-(1->4)-beta-Glc-(1<->1')-Cer(4-), alpha-Neu5Ac-(2->8)-alpha-Neu5Ac-(2->3)-beta-Gal-(1->3)-beta-GalNAc-(1->4)-[alpha-Neu5Ac-(2->8)-alpha-Neu5Ac-(2->8)-alpha-Neu5Ac-(2->3)]-beta-Gal-(1->4)-beta-Glc-Cer(5-), alpha-NeuNAc-(2->3)-beta-D-Gal-(1->3)-beta-D-GalNAc-(1->4)-[alpha-NeuNAc-(2->3)]-beta-D-Gal-(1->4)-beta-D-Glc-(1<->1')-Cer, ganglioside GD3(2-), ganglioside GT1b; alpha-Neu5Ac-(2->8)-alpha-Neu5Ac-(2->3)-beta-Gal-(1->3)-beta-GalNAc-(1->4)-[alpha-Neu5Ac-(2->3)]-beta-Gal-(1->4)-beta-Glc-(1<->1')-Cer, alpha-Neu5Ac-(2->8)-alpha-Neu5Ac-(2->3)-beta-Gal-(1->3)-beta-GalNAc-(1->4)-beta-Gal-(1->4)-beta-Glc-(1<->1')-Cer [PMID 9199191]; cytidine 5'-monophosphate(2-) [PMID 2373995, 7559389, 7901202, 8027041, 8288606, 8333853 and 36 more].
UDP-alpha-D-glucose(2-) is used to produce UDP(3-), beta-D-glucosyl-N-acylsphingosine.
ganglioside GT1b is used to produce alpha-Neu5Ac-(2->8)-alpha-Neu5Ac-(2->3)-beta-Gal-(1->3)-beta-GalNAc-(1->4)-[alpha-Neu5Ac-(2->8)-alpha-Neu5Ac-(2->3)]-beta-Gal-(1->4)-beta-Glc-(1<->1')-Cer(4-), cytidine 5'-monophosphate(2-).
UDP-alpha-D-galactose(2-) is used to produce a ganglioside GA1, alpha-N-acetylneuraminosyl-(2->3)-[beta-D-galactosyl-(1->3)-N-acetyl-beta-D-galactosaminyl-(1->4)]-beta-D-galactosyl-(1->4)-beta-D-glucosyl-(1<->1')-N-acylsphingosine, beta-D-Gal-(1->3)-beta-D-GalNAc-(1->4)-[alpha-Neu5Ac-(2->8)-alpha-Neu5Ac-(2->3)]-beta-D-Gal-(1->4)-beta-D-Glc-(1<->1')-Cer, beta-Gal-(1->3)-beta-GalNAc-(1->4)-[alpha-Neu5Ac-(2->8)-alpha-Neu5Ac-(2->8)-alpha-Neu5Ac-(2->3)]-beta-Gal-(1->4)-beta-Glc-(1<->1')-Cer; beta-D-galactosyl-(1->4)-beta-D-glucosyl-(1<->1)-N-acylsphingosine [PMID 23882130, 24498430, 33673027]; UDP(3-) [PMID 806951, 1714903, 2333095, 6156677, 7072193, 8631849 and 31 more].
UDP-N-acetyl-alpha-D-galactosamine(2-) is used to produce Ganglioside GD2 (d18:1/24:0), N-acetyl-beta-D-galactosaminyl-(1->4)-[N-acetyl-alpha-neuraminosyl-(2->8)-N-acetyl-alpha-neuraminosyl-(2->8)-N-acetyl-alpha-neuraminosyl-(2->3)]-beta-D-galactosyl-(1->4)-beta-D-glucosyl-(1<->1')-ceramide(3-), N-acetyl-beta-D-galactosaminyl-(1->4)-beta-D-galactosyl-(1->4)-beta-D-glucosyl-(1<->1')-Cer, UDP(3-), beta-D-GalNAc-(1->4)-[alpha-Neu5Ac-(2->3)]-beta-D-Gal-(1->4)-beta-D-Glc-(1<->1')-Cer.
ganglioside GD3(2-) is used to produce Ganglioside GD2 (d18:1/24:0), UDP(3-), alpha-N-acetylneuraminyl-(2->8)-alpha-N-acetylneuraminyl-(2->8)-alpha-N-acetylneuraminyl-(2->3)-beta-D-galactosyl-(1->4)-beta-D-glucosyl-(1<->1)-ceramide(3-); cytidine 5'-monophosphate(2-) [PMID 8910600, 9199191, 34982351].
alpha-N-acetylneuraminyl-(2->8)-alpha-N-acetylneuraminyl-(2->8)-alpha-N-acetylneuraminyl-(2->3)-beta-D-galactosyl-(1->4)-beta-D-glucosyl-(1<->1)-ceramide(3-) is used to produce N-acetyl-beta-D-galactosaminyl-(1->4)-[N-acetyl-alpha-neuraminosyl-(2->8)-N-acetyl-alpha-neuraminosyl-(2->8)-N-acetyl-alpha-neuraminosyl-(2->3)]-beta-D-galactosyl-(1->4)-beta-D-glucosyl-(1<->1')-ceramide(3-), UDP(3-).
beta-Gal-(1->3)-beta-GalNAc-(1->4)-[alpha-Neu5Ac-(2->8)-alpha-Neu5Ac-(2->8)-alpha-Neu5Ac-(2->3)]-beta-Gal-(1->4)-beta-Glc-(1<->1')-Cer is used to produce GQ1c, cytidine 5'-monophosphate(2-).
Ganglioside GD2 (d18:1/24:0) is used to produce UDP(3-), beta-D-Gal-(1->3)-beta-D-GalNAc-(1->4)-[alpha-Neu5Ac-(2->8)-alpha-Neu5Ac-(2->3)]-beta-D-Gal-(1->4)-beta-D-Glc-(1<->1')-Cer.
N-acetyl-beta-D-galactosaminyl-(1->4)-beta-D-galactosyl-(1->4)-beta-D-glucosyl-(1<->1')-Cer is used to produce UDP(3-), a ganglioside GA1.
alpha-N-acetylneuraminosyl-(2->3)-beta-D-galactosyl-(1->3)-N-acetyl-beta-D-galactosaminyl-(1->4)-beta-D-galactosyl-(1->4)-beta-D-glucosyl-(1<->1')-ceramide(1-) is used to produce alpha-Neu5Ac-(2->8)-alpha-Neu5Ac-(2->3)-beta-Gal-(1->3)-beta-GalNAc-(1->4)-beta-Gal-(1->4)-beta-Glc-(1<->1')-Cer, cytidine 5'-monophosphate(2-).
B3GALT4 controls production of a ganglioside GA1 [PMID 9312075]; alpha-N-acetylneuraminosyl-(2->3)-[beta-D-galactosyl-(1->3)-N-acetyl-beta-D-galactosaminyl-(1->4)]-beta-D-galactosyl-(1->4)-beta-D-glucosyl-(1<->1')-N-acylsphingosine, beta-D-Gal-(1->3)-beta-D-GalNAc-(1->4)-[alpha-Neu5Ac-(2->8)-alpha-Neu5Ac-(2->3)]-beta-D-Gal-(1->4)-beta-D-Glc-(1<->1')-Cer [PMID 21519903]; UDP(3-) [PMID 1606358, 9312075, 9582303, 10212226, 12222957, 21519903]; beta-Gal-(1->3)-beta-GalNAc-(1->4)-[alpha-Neu5Ac-(2->8)-alpha-Neu5Ac-(2->8)-alpha-Neu5Ac-(2->3)]-beta-Gal-(1->4)-beta-Glc-(1<->1')-Cer [PMID 1606358].
B4GALNT1 controls production of N-acetyl-beta-D-galactosaminyl-(1->4)-[N-acetyl-alpha-neuraminosyl-(2->8)-N-acetyl-alpha-neuraminosyl-(2->8)-N-acetyl-alpha-neuraminosyl-(2->3)]-beta-D-galactosyl-(1->4)-beta-D-glucosyl-(1<->1')-ceramide(3-) [PMID 1606358]; Ganglioside GD2 (d18:1/24:0), beta-D-GalNAc-(1->4)-[alpha-Neu5Ac-(2->3)]-beta-D-Gal-(1->4)-beta-D-Glc-(1<->1')-Cer [PMID 1601877]; UDP(3-) [PMID 1601877, 1606358, 7890749, 7961890, 11018043, 23746551 and 1 more]; N-acetyl-beta-D-galactosaminyl-(1->4)-beta-D-galactosyl-(1->4)-beta-D-glucosyl-(1<->1')-Cer [PMID 7961890].
B4GALT6 controls production of beta-D-galactosyl-(1->4)-beta-D-glucosyl-(1<->1)-N-acylsphingosine [PMID 10320813, 11172001, 23882130, 24498430, 33673027]; UDP(3-) [PMID 1714903, 7930586, 9435216, 9597550, 10320813, 11172001 and 6 more].
ST3GAL2 controls production of alpha-N-acetylneuraminosyl-(2->3)-beta-D-galactosyl-(1->3)-N-acetyl-beta-D-galactosaminyl-(1->4)-beta-D-galactosyl-(1->4)-beta-D-glucosyl-(1<->1')-ceramide(1-), alpha-NeuNAc-(2->3)-beta-D-Gal-(1->3)-beta-D-GalNAc-(1->4)-[alpha-NeuNAc-(2->3)]-beta-D-Gal-(1->4)-beta-D-Glc-(1<->1')-Cer [PMID 8920913]; cytidine 5'-monophosphate(2-) [PMID 7901202, 8027041, 8288606, 8333853, 8611500, 8920913 and 8 more].
ST3GAL3 controls production of GQ1c [PMID 1606358]; alpha-NeuNAc-(2->3)-beta-D-Gal-(1->3)-beta-D-GalNAc-(1->4)-[alpha-NeuNAc-(2->3)]-beta-D-Gal-(1->4)-beta-D-Glc-(1<->1')-Cer, ganglioside GT1b [PMID 22735313]; cytidine 5'-monophosphate(2-) [PMID 1606358, 8288606, 8333853, 8611500, 8920913, 9822625 and 9 more].
ST3GAL5 controls production of alpha-N-acetylneuraminyl-(2->3)-beta-D-galactosyl-(1->4)-beta-D-glucosyl-(1<->1')-ceramide [PMID 9822625]; cytidine 5'-monophosphate(2-) [PMID 3064817, 8333853, 8611500, 8920913, 9822625, 10206952 and 7 more].
ST6GAL1 controls production of alpha-N-acetylneuraminosyl-(2->6)-beta-D-galactosyl-(1->4)-beta-D-glucosylceramide [PMID 849932, 4723915]; cytidine 5'-monophosphate(2-) [PMID 849932, 2373995, 4723915, 8027041, 12235148, 12603328 and 5 more].
ST8SIA1 controls production of alpha-Neu5Ac-(2->8)-alpha-Neu5Ac-(2->3)-beta-Gal-(1->3)-beta-GalNAc-(1->4)-[alpha-Neu5Ac-(2->3)]-beta-Gal-(1->4)-beta-Glc-(1<->1')-Cer, alpha-Neu5Ac-(2->8)-alpha-Neu5Ac-(2->3)-beta-Gal-(1->3)-beta-GalNAc-(1->4)-[alpha-Neu5Ac-(2->8)-alpha-Neu5Ac-(2->3)]-beta-Gal-(1->4)-beta-Glc-(1<->1')-Cer(4-), alpha-Neu5Ac-(2->8)-alpha-Neu5Ac-(2->3)-beta-Gal-(1->3)-beta-GalNAc-(1->4)-beta-Gal-(1->4)-beta-Glc-(1<->1')-Cer [PMID 8706663]; cytidine 5'-monophosphate(2-) [PMID 1606358, 7559389, 7937974, 8058740, 8195250, 8631981 and 4 more]; ganglioside GD3(2-) [PMID 7937974, 8058740, 8195250]; alpha-N-acetylneuraminyl-(2->8)-alpha-N-acetylneuraminyl-(2->8)-alpha-N-acetylneuraminyl-(2->3)-beta-D-galactosyl-(1->4)-beta-D-glucosyl-(1<->1)-ceramide(3-) [PMID 8631981]; alpha-Neu5Ac-(2->8)-alpha-Neu5Ac-(2->3)-beta-Gal-(1->3)-beta-GalNAc-(1->4)-[alpha-Neu5Ac-(2->8)-alpha-Neu5Ac-(2->8)-alpha-Neu5Ac-(2->3)]-beta-Gal-(1->4)-beta-Glc-Cer(5-) [PMID 1606358].
UGCG controls production of UDP(3-), beta-D-glucosyl-N-acylsphingosine [PMID 8643456, 14662772, 15799713, 23290777].
Each of GQ1c, a ganglioside GA1, alpha-NeuNAc-(2->3)-beta-D-Gal-(1->3)-beta-D-GalNAc-(1->4)-[alpha-NeuNAc-(2->3)]-beta-D-Gal-(1->4)-beta-D-Glc-(1<->1')-Cer reacts with CMP-N-acetyl-beta-neuraminate(2-).
Each of N-acetyl-beta-D-galactosaminyl-(1->4)-[N-acetyl-alpha-neuraminosyl-(2->8)-N-acetyl-alpha-neuraminosyl-(2->8)-N-acetyl-alpha-neuraminosyl-(2->3)]-beta-D-galactosyl-(1->4)-beta-D-glucosyl-(1<->1')-ceramide(3-), beta-D-GalNAc-(1->4)-[alpha-Neu5Ac-(2->3)]-beta-D-Gal-(1->4)-beta-D-Glc-(1<->1')-Cer reacts with UDP-alpha-D-galactose(2-).
alpha-N-acetylneuraminyl-(2->3)-beta-D-galactosyl-(1->4)-beta-D-glucosyl-(1<->1')-ceramide reacts with CMP-N-acetyl-beta-neuraminate(2-), UDP-N-acetyl-alpha-D-galactosamine(2-).
beta-D-galactosyl-(1->4)-beta-D-glucosyl-(1<->1)-N-acylsphingosine reacts with CMP-N-acetyl-beta-neuraminate(2-) [PMID 9822625, 10764824, 11030748, 16934889, 23290777, 34917767 and 1 more]; UDP-N-acetyl-alpha-D-galactosamine(2-).
Each of alpha-N-acetylneuraminosyl-(2->3)-[beta-D-galactosyl-(1->3)-N-acetyl-beta-D-galactosaminyl-(1->4)]-beta-D-galactosyl-(1->4)-beta-D-glucosyl-(1<->1')-N-acylsphingosine, beta-D-Gal-(1->3)-beta-D-GalNAc-(1->4)-[alpha-Neu5Ac-(2->8)-alpha-Neu5Ac-(2->3)]-beta-D-Gal-(1->4)-beta-D-Glc-(1<->1')-Cer reacts with CMP-N-acetyl-beta-neuraminate(2-) [PMID 9266697].
beta-D-glucosyl-N-acylsphingosine reacts with UDP-alpha-D-galactose(2-) [PMID 23882130, 24498430, 33673027].
N-acylsphingosine reacts with UDP-alpha-D-glucose(2-).
CMP-N-acetyl-beta-neuraminate(2-) reacts with alpha-N-acetylneuraminosyl-(2->3)-beta-D-galactosyl-(1->3)-N-acetyl-beta-D-galactosaminyl-(1->4)-beta-D-galactosyl-(1->4)-beta-D-glucosyl-(1<->1')-ceramide(1-), beta-Gal-(1->3)-beta-GalNAc-(1->4)-[alpha-Neu5Ac-(2->8)-alpha-Neu5Ac-(2->8)-alpha-Neu5Ac-(2->3)]-beta-Gal-(1->4)-beta-Glc-(1<->1')-Cer, ganglioside GT1b; ganglioside GD3(2-) [PMID 8910600, 9199191, 34982351].
UDP-alpha-D-galactose(2-) reacts with Ganglioside GD2 (d18:1/24:0), N-acetyl-beta-D-galactosaminyl-(1->4)-beta-D-galactosyl-(1->4)-beta-D-glucosyl-(1<->1')-Cer.
UDP-N-acetyl-alpha-D-galactosamine(2-) reacts with alpha-N-acetylneuraminyl-(2->8)-alpha-N-acetylneuraminyl-(2->8)-alpha-N-acetylneuraminyl-(2->3)-beta-D-galactosyl-(1->4)-beta-D-glucosyl-(1<->1)-ceramide(3-), ganglioside GD3(2-).

Genes (9): B3GALT4, B4GALNT1, B4GALT6, ST3GAL2, ST3GAL3, ST3GAL5, ST6GAL1, ST8SIA1, UGCG
Small molecules (29): CMP-N-acetyl-beta-neuraminate(2-); GQ1c; Ganglioside GD2 (d18:1/24:0); N-acetyl-beta-D-galactosaminyl-(1->4)-[N-acetyl-alpha-neuraminosyl-(2->8)-N-acetyl-alpha-neuraminosyl-(2->8)-N-acetyl-alpha-neuraminosyl-(2->3)]-beta-D-galactosyl-(1->4)-beta-D-glucosyl-(1<->1')-ceramide(3-); N-acetyl-beta-D-galactosaminyl-(1->4)-beta-D-galactosyl-(1->4)-beta-D-glucosyl-(1<->1')-Cer; N-acylsphingosine; UDP(3-); UDP-N-acetyl-alpha-D-galactosamine(2-); UDP-alpha-D-galactose(2-); UDP-alpha-D-glucose(2-); a ganglioside GA1; alpha-N-acetylneuraminosyl-(2->3)-[beta-D-galactosyl-(1->3)-N-acetyl-beta-D-galactosaminyl-(1->4)]-beta-D-galactosyl-(1->4)-beta-D-glucosyl-(1<->1')-N-acylsphingosine; alpha-N-acetylneuraminosyl-(2->3)-beta-D-galactosyl-(1->3)-N-acetyl-beta-D-galactosaminyl-(1->4)-beta-D-galactosyl-(1->4)-beta-D-glucosyl-(1<->1')-ceramide(1-); alpha-N-acetylneuraminosyl-(2->6)-beta-D-galactosyl-(1->4)-beta-D-glucosylceramide; alpha-N-acetylneuraminyl-(2->3)-beta-D-galactosyl-(1->4)-beta-D-glucosyl-(1<->1')-ceramide; alpha-N-acetylneuraminyl-(2->8)-alpha-N-acetylneuraminyl-(2->8)-alpha-N-acetylneuraminyl-(2->3)-beta-D-galactosyl-(1->4)-beta-D-glucosyl-(1<->1)-ceramide(3-); alpha-Neu5Ac-(2->8)-alpha-Neu5Ac-(2->3)-beta-Gal-(1->3)-beta-GalNAc-(1->4)-[alpha-Neu5Ac-(2->3)]-beta-Gal-(1->4)-beta-Glc-(1<->1')-Cer; alpha-Neu5Ac-(2->8)-alpha-Neu5Ac-(2->3)-beta-Gal-(1->3)-beta-GalNAc-(1->4)-[alpha-Neu5Ac-(2->8)-alpha-Neu5Ac-(2->3)]-beta-Gal-(1->4)-beta-Glc-(1<->1')-Cer(4-); alpha-Neu5Ac-(2->8)-alpha-Neu5Ac-(2->3)-beta-Gal-(1->3)-beta-GalNAc-(1->4)-[alpha-Neu5Ac-(2->8)-alpha-Neu5Ac-(2->8)-alpha-Neu5Ac-(2->3)]-beta-Gal-(1->4)-beta-Glc-Cer(5-); alpha-Neu5Ac-(2->8)-alpha-Neu5Ac-(2->3)-beta-Gal-(1->3)-beta-GalNAc-(1->4)-beta-Gal-(1->4)-beta-Glc-(1<->1')-Cer; alpha-NeuNAc-(2->3)-beta-D-Gal-(1->3)-beta-D-GalNAc-(1->4)-[alpha-NeuNAc-(2->3)]-beta-D-Gal-(1->4)-beta-D-Glc-(1<->1')-Cer; beta-D-Gal-(1->3)-beta-D-GalNAc-(1->4)-[alpha-Neu5Ac-(2->8)-alpha-Neu5Ac-(2->3)]-beta-D-Gal-(1->4)-beta-D-Glc-(1<->1')-Cer; beta-D-GalNAc-(1->4)-[alpha-Neu5Ac-(2->3)]-beta-D-Gal-(1->4)-beta-D-Glc-(1<->1')-Cer; beta-D-galactosyl-(1->4)-beta-D-glucosyl-(1<->1)-N-acylsphingosine; beta-D-glucosyl-N-acylsphingosine; beta-Gal-(1->3)-beta-GalNAc-(1->4)-[alpha-Neu5Ac-(2->8)-alpha-Neu5Ac-(2->8)-alpha-Neu5Ac-(2->3)]-beta-Gal-(1->4)-beta-Glc-(1<->1')-Cer; cytidine 5'-monophosphate(2-); ganglioside GD3(2-); ganglioside GT1b